A KEGG ortholog group

Reactions catalysed
  (R)-Mevalonate + CoA + 2 NAD+ <=> (S)-3-Hydroxy-3-methylglutaryl-CoA + 2 NADH + 2 H+ (R02081)

Pathways
  Terpenoid backbone biosynthesis (map00900)
  Biosynthesis of secondary metabolites (map01110)

Modules
  C5 isoprenoid biosynthesis, mevalonate pathway, archaea (M00849)

Functional classification
  Enzymes > 1. Oxidoreductases > 1.1  Acting on the CH-OH group of donors > 1.1.1  With NAD+ or NADP+ as acceptor > 1.1.1.88  this ortholog

Name of this ortholog: hydroxymethylglutaryl-CoA reductase
KEGG ortholog K00054
Symbol: mvaA
EC: 1.1.1.88

Cross-references
  COG: COG1257
  GO: 0042282

References
  Beach MJ and Rodwell VW. Cloning, sequencing, and overexpression of mvaA, which encodes Pseudomonas mevalonii 3-hydroxy-3-methylglutaryl coenzyme A reductase. J Bacteriol 171:2994-3001 (1989) PMID:2656635
